A glycan

[Properties]
* Mass: 1219.1
* Composition: (Gal)3 (Glc)1 (GlcNAc)2 (LFuc)1

This glycan is (Gal)3 (Glc)1 (GlcNAc)2 (LFuc)1.
KEGG glycan G05857

[Cross-references]
* CCSD
* GlyTouCan: G25846VM
* JCGGDB: JCGG-STR011979
